benzoylanthranilate biosynthesis

Source: MetaCyc pathway diagram

Identifier: PWY-6323

Processes:
1. anthranilate + benzoyl-CoA => N-benzoylanthranilate + coenzyme A
   catalysed by: anthranilate N-benzoyltransferase
